# Benzquinamide H1-Antihistamine Blood Vessel Constriction Action Pathway (SMP0175067, PW176754)

Organism: Homo sapiens
Category: Metabolite Pathway / Drug Action

## Summary
Benzquinamide is a discontinued antiemetic compound with antihistaminic, mild anticholinergic, and sedative properties. The mechanism of action is not known, but presumably benzquinamide works via antagonism of muscarinic acetycholine receptors and histamine H1 receptors.

## Proteins
Protein kinase C alpha type (PRKCA, P17252); Histamine H1 receptor (HRH1, P35367); Nitric oxide synthase, endothelial (NOS3, P29474); Voltage-dependent P/Q-type calcium channel subunit alpha-1A (CACNA1A, O00555); Voltage-dependent L-type calcium channel subunit beta-1 (CACNB1, Q02641); Voltage-dependent calcium channel subunit alpha-2/delta-2 (CACNA2D2, Q9NY47); Inositol 1,4,5-trisphosphate receptor type 1 (ITPR1, Q14643); Myosin light chain 3 (MYL3, P08590); Calmodulin-1 (CALM1, P0DP23); Myosin light chain kinase, smooth muscle (MYLK, Q15746); Phospholipase; Calmodulin

## Genes in the diagram
GNAQ, PLCB1, PPP1CB

## Compounds and other labels in the diagram
Activation; Benzquinamide; Calcium; Citrulline; diacylglycerol; FAD; Flavin Mononucleotide; Histamine; Hydrogen Ion; Inhibition; Inositol 1,4,5-trisphosphate; L-Arginine; Magnesium; Manganese; NADP; NADPH; Nitric oxide; Oxygen; Phosphatidylinositol 4,5-bisphosphate; Protein; Tetrahydrobiopterin; Water

## References
PMID 22035879, PMID 7913608, PMID 2174351, PMID 26499181, PMID 2890562, PMID 6701456, PMID 6387510, PMID 4074605, PMID 6449094, PMID 29126136, PMID 6385987, PMID 7925473, PMID 12508121, PMID 3417683, PMID 3357795, PMID 2789520, PMID 11118617, PMID 10760467, PMID 9628581, PMID 10198165, PMID 8575746, PMID 9160829